RHEA:15429: anaerobilin synthase

Enzyme classification: EC 2.1.1.342, anaerobilin synthase
Equation: heme b + 2 reduced [flavodoxin] + 2 S-adenosyl-L-methionine = anaerobilin + 2 oxidized [flavodoxin] + Fe(2+) + 5'-deoxyadenosine + L-methionine + S-adenosyl-L-homocysteine
Participants:
- heme b [ferroheme b(2−)]: CHEBI:60344; formula C34H30FeN4O4, charge -2; SMILES C=CC1=C(C)C2=Cc3c(C=C)c(C)c4n3[Fe-2]35n6c(c(C)c(CCC(=O)[O-])c6=CC6=[N+]3C(=C4)C(C)=C6CCC(=O)[O-])=CC1=[N+]25
- 2 x reduced [flavodoxin]: GENERIC:10622; reactive part FMNH2 (CHEBI:57618)
- 2 x S-adenosyl-L-methionine [S-adenosyl-L-methionine zwitterion]: CHEBI:59789; formula C15H23N6O5S, charge 1; SMILES C[S+](CC[C@H]([NH3+])C(=O)[O-])C[C@H]1O[C@@H](n2cnc3c(N)ncnc32)[C@H](O)[C@@H]1O
- anaerobilin [anaerobilin dizwitterion]: CHEBI:136517; formula C35H38N4O4, charge 0; SMILES C=CC1=C(C)C(C=C)[NH+]=C1/C=c1\[nH]/c(=C\C2=[NH+]/C(=C\c3[nH]cc(C=C)c3C)C(C)=C2CCC(=O)[O-])c(CCC(=O)[O-])c1C
- Fe(2+) [iron(2+)]: CHEBI:29033; formula Fe, charge 2; SMILES [Fe+2]
- 5'-deoxyadenosine: CHEBI:17319; formula C10H13N5O3, charge 0; SMILES C[C@H]1O[C@@H](n2cnc3c(N)ncnc32)[C@H](O)[C@@H]1O
- L-methionine [L-methionine zwitterion]: CHEBI:57844; formula C5H11NO2S, charge 0; SMILES CSCC[C@H]([NH3+])C(=O)[O-]
- S-adenosyl-L-homocysteine [S-adenosyl-L-homocysteine zwitterion]: CHEBI:57856; formula C14H20N6O5S, charge 0; SMILES Nc1ncnc2c1ncn2[C@@H]1O[C@H](CSCC[C@H]([NH3+])C(=O)[O-])[C@@H](O)[C@H]1O
- 2 x oxidized [flavodoxin]: GENERIC:10623; reactive part FMN (CHEBI:58210)
Reaction SMILES (left to right): CC1=C(C)C=C2C(=C1)NC1=C(NC(=O)NC1=O)N2C[C@H](O)[C@H](O)[C@H](O)COP(=O)([O-])[O-].CC1=C(C)C=C2C(=C1)NC1=C(NC(=O)NC1=O)N2C[C@H](O)[C@H](O)[C@H](O)COP(=O)([O-])[O-].C=CC1=C(C)/C2=C/C3=C(C=C)C(C)=C4/C=C5/C(C)=C(CCC(=O)[O-])C6=[N+]5[Fe-2]5(N43)N3C(=C6)C(CCC(=O)[O-])=C(C)/C3=C/C1=[N+]25.C[S+](CC[C@H]([NH3+])C(=O)[O-])C[C@H]1O[C@@H](N2C=NC3=C2N=CN=C3N)[C@H](O)[C@@H]1O.C[S+](CC[C@H]([NH3+])C(=O)[O-])C[C@H]1O[C@@H](N2C=NC3=C2N=CN=C3N)[C@H](O)[C@@H]1O>>C=CC1=CNC(/C=C2\[NH+]=C(/C=C3\N/C(=C\C4=[NH+]C(C=C)C(C)=C4C=C)C(C)=C3CCC(=O)[O-])C(CCC(=O)[O-])=C2C)=C1C.CC1=C(C)C=C2C(=C1)/N=C1/C(=O)[N-]C(=O)N=C1N2C[C@H](O)[C@H](O)[C@H](O)COP(=O)([O-])[O-].CC1=C(C)C=C2C(=C1)/N=C1/C(=O)[N-]C(=O)N=C1N2C[C@H](O)[C@H](O)[C@H](O)COP(=O)([O-])[O-].[Fe+2].C[C@H]1O[C@@H](N2C=NC3=C(N)N=CN=C32)[C@H](O)[C@@H]1O.CSCC[C@H]([NH3+])C(=O)[O-].NC1=NC=NC2=C1N=CN2[C@@H]1O[C@H](CSCC[C@H]([NH3+])C(=O)[O-])[C@@H](O)[C@H]1O
Status: approved, chemically balanced.
Cross-references: MetaCyc RXN-18337; KEGG R11700

Enzymes curated in Swiss-Prot (1 proteins, 1 organisms):
- Escherichia coli O157:H7: chuW, Anaerobilin synthase (A0A384LP51; experimental; PMID:27791000)

Literature: PMID:27791000
